MNXR102344: Exchange reaction for pan4p

Reaction: (R)-4'-phosphopantetheine [side 1] = (R)-4'-phosphopantetheine [side 2]
Mass and charge balanced. Transport between compartments.
Compounds:
- (R)-4'-phosphopantetheine (MNXM373; chebi:61723), C11H21N2O7PS, charge -2, SMILES CC(C)(COP(=O)([O-])[O-])[C@@H](O)C(=O)NCCC(=O)NCCS

The same reaction in each source database:
- BiGG EX_pan4p_e (Exchange reaction for pan4p): Pantetheine 4'-phosphate [model boundary] = Pantetheine 4'-phosphate [extracellular]
- BiGG PAN4Ptm (Panthetheine 4 phosphate reversible mitochondrial transport): Pantetheine 4'-phosphate [mitochondrion] = Pantetheine 4'-phosphate [cytosol]
- ModelSEED rxn09729 (Transport of pantetheine 4'-phosphate, mitochondrial; Transport of pantetheine 4'-phosphate; U143; panthetheine 4'-phosphate reversible transport): Phosphopantetheine [inside] = Phosphopantetheine [outside]
- ModelSEED rxn32546 (TR_met1035_c_x; Transport of pantetheine 4'-phosphate; panthetheine 4'-phosphate reversible transport): Phosphopantetheine [inside] = Phosphopantetheine [outside]
